Relations of Homo sapiens GALR3 in Comparative Toxicogenomics Database, through Pathway Commons

GALR3 is affected by Resveratrol [PMID 23557933]; Vitamin E [PMID 19244175]; aflatoxin B1 [PMID 22100608]; amphotericin B [PMID 28534445]; benzo[a]pyrene [PMID 27901495, 32234424]; disodium selenite [PMID 18175754]; lead(0) [PMID 19921347]; quercitrin [PMID 25193878]; valproic acid [PMID 29154799].